Clobetasone butyrate (JAN/USAN)
KEGG drug D01273
Also called: Kindavate (TN)

## Properties
- Formula: C26H32ClFO5
- Exact mass: 478.1922
- Mol weight: 478.98

## Efficacy
- Anti-inflammatory, Glucocorticoid receptor agonist

## Targets
- NR3C1 (GR)

## Pathways of the targets
- Neuroactive ligand-receptor interaction (hsa04080)

## Class
- Anti-inflammatory
- DG01955  Corticosteroid
- DG02068  Glucocorticoid
- Dermatological agent
- DG03243  Atopic dermatitis agent

## Classification
- Anatomical Therapeutic Chemical (ATC) classification > D DERMATOLOGICALS > D07 CORTICOSTEROIDS, DERMATOLOGICAL PREPARATIONS > D07A CORTICOSTEROIDS, PLAIN > D07AB Corticosteroids, moderately potent (group II) > D07AB01 Clobetasone
- Anatomical Therapeutic Chemical (ATC) classification > S SENSORY ORGANS > S01 OPHTHALMOLOGICALS > S01B ANTIINFLAMMATORY AGENTS > S01BA Corticosteroids, plain > S01BA09 Clobetasone
- Therapeutic category of drugs in Japan > 2  Agents affecting individual organs > 26  Epidermides > 264  Analgesics, anti-itchings, astringents, anti-inflammatory agents > 2646  Adrenocorticotropic hormones
- Drug groups > Anti-inflammatory > DG01955  Corticosteroid > DG02068  Glucocorticoid > DG00411  Clobetasone
- Drug groups > Dermatological agent > DG03243  Atopic dermatitis agent
- Target-based classification of drugs > Nuclear receptors > Estrogen like receptors > 3-Ketosteroid receptor > NR3C1 (GR)
- Topical steroids potency [br08317.html] > Classification in Japan

## Comment
- Therapeutic category: 2646
- ATC code: D07AB01 S01BA09
- Chemical structure group: DG00411
- Product (DG00411): D01273<JP>

## Cross-references
- CAS: 25122-57-0
- PubChem: 7848336
- ChEBI: 31415
- LigandBox: D01273
- J-GLOBAL: J23.588A
